allantoin degradation IV (anaerobic)

Organisms with evidence: Escherichia coli str. K-12 substr. MG1655, Saccharomyces cerevisiae, Robinia pseudoacacia, Arabidopsis thaliana, Halobacterium salinarum, Streptomyces sp. K01-0509, Mycosarcoma maydis
Source: MetaCyc
The source copy stores no step order; order and directions below are inferred from shared metabolites.

Identifier: PWY0-41
Pathway class: Allantoin Degradation
Sub-pathways: allantoin degradation to ureidoglycolate II (ammonia producing)
Linked pathways: 3-phospho-D-glycerate -> glycolysis I (from glucose 6-phosphate)
Expected taxonomic range: Bacteria

Reaction steps:
1. (S)-(+)-allantoin + H2O => H+ + allantoate (EC 3.5.2.5; ALLANTOINASE-RXN)
   enzyme: allantoinase, gene not recorded
   enzyme: allantoinase [Escherichia coli], encoded by allB (b0512); cofactors: Zn2+, Co2+; inhibited by L-dithiothreitol (competitive), Cu2+; located in cytosol
   enzyme: allantoinase [Saccharomyces cerevisiae], encoded by DAL1 (YIR027C)
   enzyme: allantoinase [Robinia pseudoacacia], encoded by RpALN
   enzyme: allantoinase [Arabidopsis thaliana], encoded by ALN; located in peroxisome
2. 2 H+ + allantoate + H2O => (S)-ureidoglycine + ammonium + CO2 (EC 3.5.3.9; ALLANTOATE-DEIMINASE-RXN)
   enzyme: allantoate amidohydrolase, gene not recorded; cofactors: Mn2+; activated by phenylhydrazine (allosteric); inhibited by EDTA
   enzyme: allantoate amidohydrolase, gene not recorded; cofactors: Mn2+
   enzyme: allantoate amidohydrolase [Arabidopsis thaliana], encoded by AAH (At4g20070); cofactors: Mn2+
   enzyme: allantoate amidohydrolase [Escherichia coli], encoded by allC (b0516); cofactors: Mn2+; located in cytosol
   enzyme: allantoate amidohydrolase, gene not recorded (protein allantoate amidohydrolase subunit); cofactors: Mn2+; inhibited by diethylpyrocarbonate, boric acid, urea
3. (S)-ureidoglycine + H2O => (S)-ureidoglycolate + ammonium (EC 3.5.3.26; URUR-RXN)
   enzyme: (S)-ureidoglycine aminohydrolase [Escherichia coli], encoded by allE (b0515); cofactors: Mn2+; located in cytosol
   enzyme: ureidoglycine aminohydrolase [Arabidopsis thaliana], encoded by UGLYAH (At4g17050); cofactors: Mn2+; located in endoplasmic reticulum
4. (S)-ureidoglycolate + NAD(P)+ => N-carbamoyl-2-oxoglycine + NAD(P)H + H+ (EC 1.1.1.154; R165-RXN)
   enzyme: ureidoglycolate dehydrogenase, gene not recorded
5. (S)-ureidoglycolate + NAD+ => N-carbamoyl-2-oxoglycine + NADH + H+ (EC 1.1.1.350; RXN0-7024)
   enzyme: ureidoglycolate dehydrogenase [Escherichia coli], encoded by allD (b0517); located in cytosol
   follows step 3
6. phosphate + N-carbamoyl-2-oxoglycine => oxamate + carbamoyl phosphate (EC 2.1.3.5; OXAMATE-CARBAMOYLTRANSFERASE-RXN)
   enzyme: oxamate carbamoyltransferase, gene not recorded
   follows step 4
7. carbamoyl phosphate + ADP <=> carbamate + ATP (EC 2.7.2; RXN-14196)
   enzyme: carbamate kinase [Halobacterium salinarum], encoded by arcC (VNG_6316G)
   enzyme: carbamate phosphorylase [Streptomyces sp. K01-0509], encoded by gdnR (K4JEX9)
8. carbamate + 2 H+ => CO2 + ammonium (EC 4.2.1.104; RXN0-5222; spontaneous)
   enzyme: cyanase [Ustilago maydis], encoded by cyn1 (UMAG_11378)

Genes (12): allB, DAL1, RpALN, ALN, AAH, allC, allE, UGLYAH, allD, arcC, gdnR, cyn1
